Biotin biosynthesis in Nostoc punctiforme (strain ATCC 29133 / PCC 73102)

Class: Cofactor biosynthesis

Member: Putative 8-amino-7-oxononanoate synthase, gene bioF (Npun_R3567), UniProt B2J1W1, EC 2.3.1.47
  6-carboxyhexanoyl-[ACP] + L-alanine + H(+) = (8S)-8-amino-7-oxononanoate + holo-[ACP] + CO2 [RHEA:42288]
  Cofactors: pyridoxal 5'-phosphate
  Function: Catalyzes the decarboxylative condensation of pimeloyl-[acyl-carrier protein] and L-alanine to produce 8-amino-7-oxononanoate (AON), [acyl-carrier protein], and carbon dioxide.

Sub-pathway: biotin from 7,8-diaminononanoate
Step 2 of 2: Biotin synthase, gene bioB (Npun_R5730), UniProt B2J914, EC 2.8.1.6
  (4R,5S)-dethiobiotin + (sulfur carrier)-SH + 2 reduced [2Fe-2S]-[ferredoxin] + 2 S-adenosyl-L-methionine = (sulfur carrier)-H + biotin + 2 5'-deoxyadenosine + 2 L-methionine + 2 oxidized [2Fe-2S]-[ferredoxin] [RHEA:22060]
  Cofactors: [4Fe-4S] cluster, [2Fe-2S] cluster
  Evidence for the pathway: by sequence model
